Occurrence, Cytoplasmic vacuolization (Bile duct cell)
Key event 836, AOP-Wiki

Level of organisation: Cellular
Cell type: cholangiocyte
Component: process autophagic cell death (GO:0048102), action occurrence
Upstream events: Damage, Lipid bilayer; Disturbance, Lysosomal function; Increase, Mitochondrial dysfunction
Downstream events: Induction, Microvesicular fat; Formation, Mallory body

Part of:
- Phospholipase A2 (LPLA2) inhibitors leading to hepatotoxicity (AOP 130, as key event)